Organism: Plasmodium falciparum 3D7
Source: Malaria Parasite Metabolic Pathways (MPMP)

Proteins in the map:
- a-tubulin: PF3D7_0422300 (alpha tubulin 2, transcript expression profile microgametocyte)
- a-tubulin: PF3D7_0903700 (alpha tubulin 1)
- a-tubulin acetylase: PF3D7_0924900 (alpha-tubulin N-acetyltransferase, putative)
- b-tubulin: PF3D7_1008700 (tubulin beta chain)
- CDPK4: PF3D7_0717500 (calcium-dependent protein kinase 4, CDPK4)
- Cytosolic chaperonin: PF3D7_1015600 (heat shock protein 60)
- doublecortin: PF3D7_0517800 (apicortin)
- d-tubulin: PF3D7_0933800 (tubulin delta chain, putative)
- e-tubulin: PF3D7_1475700 (tubulin epsilon chain, putative)
- g-tubulin: PF3D7_0803700 (tubulin gamma chain)
- Other gTuRC proteins: PF3D7_0613500 (AP-3 complex subunit beta, putative)
- Other gTuRC proteins: PF3D7_1138600 (beta-catenin-like protein 1, putative)
- Sirtuin: PF3D7_1328800 (transcriptional regulatory protein sir2a)
- Sirtuin: PF3D7_1451400 (transcriptional regulatory protein sir2b)
- SOC2: PF3D7_1227500 (protein soc2, putative)
- SPC97 and SPC98 homologues: PF3D7_0303500 (spindle pole body protein, putative)
- SPC97 and SPC98 homologues: PF3D7_0933500 (gamma-tubulin complex component, putative)
- TBCA: PF3D7_0109400 (tubulin-specific chaperone a, putative)
- TBCB: PF3D7_0906910 (tubulin-specific chaperone, putative)
- TBCB: PF3D7_1015700 (tubulin binding cofactor c, putative)
- TBCC: PF3D7_1015700 (tubulin binding cofactor c, putative)
- TBCC: PF3D7_1203300 (tbcc domain-containing protein, putative)
- TBCE: PF3D7_1337500 (conserved Plasmodium protein, unknown function)
- TBCE: PF3D7_1452100 (leucine-rich repeat protein)
- TCBD: PF3D7_0906910 (tubulin-specific chaperone, putative)
- TCBD: PF3D7_1015700 (tubulin binding cofactor c, putative)
- TOG: PF3D7_1322200 (tog domain-containing protein, putative)
- tubulin-tyrosine ligase, putative: PF3D7_0514000 (tubulin--tyrosine ligase, putative); PF3D7_1009700 (tubulin--tyrosine ligase, putative); PF3D7_1147200 (tubulin--tyrosine ligase, putative)

Pathway name: Tubulin and microtubules

Category: Cell-Cell Interactions > Motility
